2,3-dihydroxybenzoate-VibB (cpd23154) in ModelSEED biochemistry

formula C18H25N2O10PRS, charge -2; SMILES *[NH2+][C@@H](COP(=O)([O-])OCC(C)(C)[C@@H](O)C(=O)NCCC(=O)NCCSC(=O)c1cccc(O)c1O)C(*)=O

Synonyms: 23-dihydroxybenzoyl-DhbB; 23-dihydroxybenzoyl-acp; 23DHB-EntB; CPD-11951; O-[S-2,3-dihydroxybenzoylpantetheine-4'-phosphoryl]-L-serine residue; a 2,3-dihydroxybenzoyl-[2,3-dihydroxybenzoyl-carrier protein]; a 2,3-dihydroxybenzoyl-[DhbB aryl-carrier protein]; a 2,3-dihydroxybenzoyl-[VibB]

MetaCyc 23-dihydroxybenzoyl-DhbB, 23-dihydroxybenzoyl-acp, 23DHB-EntB; ChEBI 90610

Formed in:
- (2,3-Dihydroxybenzoyl)adenylate + VibB <=> AMP + 2,3-dihydroxybenzoate-VibB (rxn21290)
- ATP + 2,3-Dihydroxybenzoate + ACP <=> PPi + AMP + H+ + 2,3-dihydroxybenzoate-VibB (rxn44241, EC 6.2.1.ac)
- (2,3-Dihydroxybenzoyl)adenylate + ACP <=> AMP + 2 H+ + 2,3-dihydroxybenzoate-VibB (rxn45500)
Consumed in:
- L-Threonine + 2,3-dihydroxybenzoate-VibB + VibF <=> 2 H2O + dihydroxyphenyl-5-methyloxazoline-VibF + VibB (rxn21288)
- Bis(3-aminopropyl)amine + 2,3-dihydroxybenzoate-VibB <=> H2O + DHB-NSPD + VibB (rxn21289)
- 2,3-dihydroxybenzoate-VibB + Seryl-EntF <=> H+ + ACP (rxn42265)
- 2,3-dihydroxybenzoate-VibB + Glycyl-DhbF <=> ACP + DHB-glycyl-DhbF (rxn42579)
- 2,3-dihydroxybenzoate-VibB + L-Threonyl-Threonyl-Carrier-Proteins <=> ACP + DHB-threonyl-Threonyl-Carrier-Proteins (rxn44083)
- 2,3-dihydroxybenzoate-VibB + L-arginyl-arginyl-carrier-proteins <=> ACP + DHB-Arginyl-Arginyl-Carrier-Proteins (rxn46540)
- H+ + Bis(3-aminopropyl)amine + 2,3-dihydroxybenzoate-VibB <=> ACP + DHB-NSPD (rxn47422)
- ATP + L-Threonine + 2,3-dihydroxybenzoate-VibB + VibF <=> H2O + PPi + AMP + ACP + dihydroxyphenyl-5-methyloxazoline-VibF (rxn48333)
- 2,3-dihydroxybenzoate-VibB + CPD-12087 <=> ACP + DHB-cysteinyl-Cysteinyl-Carrier-Proteins (rxn48560)